Guattegaumerine (cpd03921) in ModelSEED biochemistry

formula C36H42N2O6, charge 2, mass 596.0; SMILES COc1cc2c(cc1O)[C@@H](Cc1ccc(Oc3cc(C[C@@H]4c5cc(O)c(OC)cc5CC[NH+]4C)ccc3O)cc1)[NH+](C)CC2; InChIKey FDABVSXGAMFQQH-LOYHVIPDSA-P

Synonyms: (1R)-1,2,3,4-tetrahydro-1-[ [4-[2-hydroxy-5-[ [ (1R)-1,2,3,4-tetrahydro-7-hydroxy-6-methoxy-2-methyl-1-isoquinolinyl ]methyl ]phenoxy ]phenyl ]methyl ]-6-methoxy-2-methyl-7-isoquinolinol; N,N'-Dimethyllindoldhamine

KEGG C06511; MetaCyc CPD-8925

Formed in:
- NADPH + O2 + H+ + 2 (R)-N-Methylcoclaurine => 2 H2O + NADP + Guattegaumerine (rxn03530, EC 1.14.21.3)
- O2 + 2 (R)-N-Methylcoclaurine + Reduced flavin <=> 2 H2O + H+ + Guattegaumerine + Flavin (rxn40589)